Signal-receiving cell—modulation of developmental signalling by intracellular trafficking
Regulation of developmental intercellular signalling by intracellular trafficking. Ben-Zion Shilo, et al. EMBO J. 2011 Aug 31;30(17):3516-3526. PMC3181488, F2

The signal-receiving cell—modulation of developmental signalling by intracellular trafficking. The ER serves as the compartment for folding of the Wnt LRP5/6 receptor by Boca, and modification and folding of Notch by Ofut1 and Ero1. Lateral trafficking of Smo to the cilium upon activation by Hh facilitates activation of the intracellular signalling pathway. Recruitment to the early endosome of receptor tyrosine kinases including FGFR, PVR and EGFR by Cbl can serve to attenuate or facilitate their signalling and redistribution. An endosomal compartment that contains Tkv, Notch and Sara, controls their distribution between daughter cells upon cell division. FGFR is trafficked from endosomes to the plasma membrane by the kinesin motor KIF16B. The endosome is also the compartment where productive cleavage of Notch by γ secretase takes place, to trigger signalling. The late endosome/MVB provides a site to trap GSK3, thus modulating Wnt signalling. Trafficking from the late endosome/MVB to the lysosome for degradation serves as a critical point of control, where trafficking of FGFR is facilitated by Cbl, and trafficking of Notch and Fz is facilitated by Phyl.

Text mining of the figure suggests these Homo sapiens genes: SMO, PVR, EGFR, CBL, KIF16B, LRP6, LRP5
